MNXR119499: reaction in the MetaNetX namespace

Reaction: 2,2-dihydroxyspheroidene (MNXM147702) + 2 an oxidized ferredoxin [iron-sulfur] cluster (MNXM178) + H2O (WATER) = 2-hydroxyspheroidene (MNXM148508) + 2 a reduced ferredoxin [iron-sulfur] cluster (MNXM169) + 2 H(+) (MNXM1) + O2 (MNXM735438)
Mass and charge balanced.
Compounds:
- 2,2-dihydroxyspheroidene (MNXM147702; chebi:91223), C41H60O3, charge 0, SMILES COC(C)(C)C(O)(O)/C=C/C(C)=C/C=C/C(C)=C/C=C/C(C)=C/C=C/C=C(C)/C=C/C=C(\C)CC/C=C(\C)CCC=C(C)C
- an oxidized ferredoxin [iron-sulfur] cluster (MNXM178; metacycM:Oxidized-ferredoxins), Fe2S2*8, charge 2, SMILES [*][*][Fe+3]1([*][*])[S-2][Fe+3]([*][*])([*][*])[S-2]1
- H2O (WATER; mnx:WATER), H2O, charge 0, SMILES [H]O[H]
- 2-hydroxyspheroidene (MNXM148508; chebi:91221), C41H60O2, charge 0, SMILES COC(C)(C)C(O)/C=C/C(C)=C/C=C/C(C)=C/C=C/C(C)=C/C=C/C=C(C)/C=C/C=C(\C)CC/C=C(\C)CCC=C(C)C
- a reduced ferredoxin [iron-sulfur] cluster (MNXM169; metacycM:Reduced-ferredoxins), Fe2S2*8, charge 1, SMILES [*][*][Fe+2]1([*][*])[S-2][Fe+3]([*][*])([*][*])[S-2]1
- H(+) (MNXM1; mnx:PROTON), H, charge 1, SMILES [H+]
- O2 (MNXM735438; chebi:15379), O2, charge 0, SMILES O=O

The same reaction in each source database:
- MetaCyc RXN-15624: spheroiden-2-ol + dioxygen + 2 a reduced ferredoxin [iron-sulfur] cluster + 2 H+ => 2,2-dihydroxyspheroidene + H2O + 2 an oxidized ferredoxin [iron-sulfur] cluster
